Regulon: CRZ1 regulon
Species: Saccharomyces cerevisiae S288c
Database: YEASTRACT+
Systematic name: YNL027W
Product: DNA-binding transcription factor CRZ1
Targets: 969 genes: 272 with DNA binding evidence, 790 with expression evidence, 93 with both
Sign: positive means that the factor raises the gene's expression

EMSA (direct evidence; Tsuzi 2004, PMID 15225652). Strain S288c. Condition: SD medium; mid-log phase. Genes bound (1):
GPX2

Chip-on-chip (direct evidence; Workman 2006, PMID 16709784). Strain S288c. Genes bound (1):
CLB3

ChIP (direct evidence; Ruiz 2008, PMID 18362157). Strain S288c. Condition: Calcium-induced stress; Exponential-phase cells cultivated in YPD medium supplemented with 0.2 M CaCl2. Genes bound (9):
TPS1, ENA1, HXT7, GSY1, HXK2, MDH1, ADH3, CAT8, CIT1

ChIP (direct evidence; PMID 37099808). Strain 288c. Condition: YNB medium. Genes bound (1):
DUR12

Chip-on-chip (direct evidence; Lee 2002, PMID 12399584). Strain S288c. Condition: YPD medium; mid-log phase. Genes bound (37):
PAU3, ADH7, RDS1, AAD3, COS7, CMR1, CLB3, RPC53, RMD1, RRG1, DXO1, CTS2, LRS4, YDR543C, RPL22B, ROG1, GPI10, HUL5, OCH1, RPS0A, SMN1, TRP3, SHE2, YLR162W, MIC27,
YOL075C, RAS1, LEA1, PMA2, YFS1, BRR1, MED1, ARR3, FRT2, YBL109W, PTH2, PTC3

ChIP-seq (direct evidence; Roque 2016, PMID 27544903). Strain S288c. Condition: YPD medium, pH 8.0 (alkaline stress). Genes bound (203):
PTC4, TPS1, TOS1, YSY6, SSH1, YBR284W, PHO89, GLK1, GID7, CIT2, GPD1, GPM2, SNQ2, ENA1, NRG1, HEM13, IPT1, SNF11, TPS2, GIS1, MRX16, CCW22, UPC2, YAP6, PMP3,
YDR341C, HXT7, PDR15, SNA2, GCN4, MIT1, MOT2, DOT6, YER158C, RIM15, HAC1, MDJ1, HSP12, AUA1, GSY1, HXK1, IRC7, MIG2, PMR1, CUP2, PYC1, RIM8, OCH1, MIG1, HOP2,
GSC2, YGR050C, FMP48, MUP1, YGR067C, RPL11B, PIL1, CLB1, MEP1, YGR122W, RTS3, RNR4, CRH1, YAP1802, MPC3, MGA1, OCA5, WSC4, HXT5, PAL2, SPS100, YHR140W, YAP1801, MPC2, YIL102C,
XBP1, SGA1, VHR1, YIL055C, YIL054W, QCR8, HAL5, TDA4, URA1, MNN4, FAS1, KTI12, HAP4, MMO1, PHD1, UGP1, IXR1, YKR075C, ECM4, KNS1, YPS1, NDL1, YLR257W, TMA10, DIC1,
ORM2, YLR415C, TSL1, PLB1, ADI1, HXT2, SOK2, SPO20, ISF1, ADH3, LAF1, RPL15B, NCW1, GID8, GAT2, ICY1, YMR196W, HOR7, DIA1, CAF120, MET2, YNL208W, RIO2, CHS1, IDH1,
NCE103, KTR5, CRZ1, PHO91, YNR014W, SMM1, ACC1, TIM23, FRE4, MDH2, TRM13, ZEO1, ADH1, PHM7, DDR2, CMK2, IRC10, YOL014W, HTZ1, PLB3, RSB1, TMC1, YOR062C, RPL3, ECM3,
ATG40, PDR5, GAC1, STE13, RCN2, ENV9, SRL1, FAA1, SNC2, PDR10, YOR342C, ALD4, DIP5, USV1, YPL229W, FLC1, GIP3, ISU1, ALD6, MFM1, SUR1, LCL1, LGE1, LEE1, SKS1,
RMI1, SUT2, GLN1, YPR063C, ROX1, KRE6, BDH2, BDH1, FUI1, PRE7, MNN2, CPP1, SLM4, ECM33, UBC4, YBR085C-A, YDR524C-B, YGR121W-A, YIR018C-A, CMC4, YOR316C-A, YOR343W-A, SPO24, MNC1, YGR161W-C,
NAG1, PLS1, MEO1

ChIP-exo (direct evidence; Rossi 2021, PMID 33692541). Strain BY4741. Condition: YPD medium, 25.C. Genes bound (56):
TEF2, TOS1, YSY6, GAL3, SNQ2, ENA1, IPT1, API2, SNA2, GLY1, IES6, MIT1, YER158C, RIM15, HAC1, PMR1, CUP2, BRP1, IMO32, CAX4, CRH1, TDH3, RGI2, VHR1, TDH2,
LOT5, FAS1, YKL097C, CWP2, YKR041W, UTH1, COX19, CCW12, YLR156W, SHR5, ZEO1, ATG40, PDR5, ENV9, SRL1, DIP5, KIP2, LCL1, SKS1, RMI1, HAA1, GLN1, TEF1, SSA1, EFB1,
SLM4, ECM33, YDR524C-B, YGR035W-A, YLR156C-A, NAG1

Microarray analysis - wt vs TF mutant (indirect evidence; Yoshimoto 2002, PMID 12058033). Strain DBY7286. Condition: Cells grown to log phase in YPD medium before being exposed to 0.8 M NaCl for 45 min. Genes negatively regulated (7):
FES1, MCD1, PHO92, BTN2, SIS1, LST8, FUR4

Microarray analysis - wt vs TF mutant (indirect evidence; Yoshimoto 2002, PMID 12058033). Strain DBY7286. Condition: Cells grown to log phase in YPD medium before being exposed to 0.8 M NaCl for 30 min. Genes negatively regulated (14):
RPP1A, ZIP1, CUP1-1, RPL15A, BUD20, YLR076C, RPL15B, RPS3, YNL174W, UTP23, PNO1, RPS28A, RPL11A, YBL028C

lacZ - wt vs TF mutant (indirect evidence; Serrano 2002, PMID 12453218). Strain S288c. Condition: Alkaline pH stress; Cells cultivated in SC medium at pH 8. Genes positively regulated (2):
PHO89, ENA1

Microarray analysis - wt vs TF mutant (indirect evidence; Viladevall 2004, PMID 15299026). Strain S288c. Condition: Alkaline pH stress; Exposure of exponential growing cells in YPD to pH 8.0 for 10 minutes. Genes positively regulated (18):
YBR287W, PHO89, SED1, VPS74, PRB1, GPP2, HXK2, GSC2, CHO2, GPM1, PHD1, ADH3, YGP1, RCN2, PEP4, SUR1, CPP1, YCL020W

RT-PCR - wt vs TF mutant (indirect evidence; Viladevall 2004, PMID 15299026). Strain S288c. Condition: Alkaline pH stress; Exposure of exponential growing cells in YPD to pH 8.0. Genes positively regulated (2):
SPI1, PNC1

Microarray analysis - wt vs TF mutant (indirect evidence; Viladevall 2004, PMID 15299026). Strain S288c. Condition: Alkaline pH stress; Exposure of exponential growing cells in YPD to pH 8.0 for 45 minutes. Genes positively regulated (2):
CPR7, YLR012C

Microarray analysis - wt vs TF mutant (indirect evidence; Viladevall 2004, PMID 15299026). Strain S288c. Genes regulated, sign not stated (1):
BDH2

Microarray analysis - wt vs TF mutant (indirect evidence; Viladevall 2004, PMID 15299026). Strain S288c. Condition: Alkaline pH stress; Exposure of exponential growing cells in YPD to pH 8.0 for 20 minutes. Genes positively regulated (1):
SSA1

Northern blot - wt vs TF mutant (indirect evidence; Wiesenberger 2007, PMID 17337637). Strain BY4741. Condition: Mg2+ starvation. Genes positively regulated (2):
PHO89, ENA1

lacZ - wt vs TF mutant (indirect evidence; Doyon 2007, PMID 17720707). Strain S288c. Condition: YPD medium + tunicamycin. Genes positively regulated (1):
HAC1

lacZ - wt vs TF mutant (indirect evidence; Doyon 2007, PMID 17720707). Strain S288c. Condition: YPD medium; mid-log phase. Genes positively regulated (1):
HAC1

lacZ - wt vs TF mutant (indirect evidence; Ruiz 2008, PMID 18362157). Strain S288c. Condition: Calcium-induced stress; Exponential-phase cells cultivated in YPD medium supplemented with 0.2 M CaCl2. Genes positively regulated (3):
HXT2, ALD4, ALD6

Northern blot - wt vs TF mutant (indirect evidence; Izquierdo 2008, PMID 18503006). Strain W303-1A. Condition: YEPD medium + 0.2 M CaCl2, 0.6 M NaCl, or 1 mM t-BOOH. Genes positively regulated (1):
GRX6

Microarray analysis - wt vs TF mutant (indirect evidence; Capaldi 2008, PMID 18931682). Strain S288c. Condition: YPD medium + 0,4M KCl (salt stress). Genes negatively regulated (6):
YCR041W, NGL3, YET2, AEP1, YNL114C, DRS2

Microarray analysis - wt vs TF mutant (indirect evidence; Capaldi 2008, PMID 18931682). Strain S288c. Condition: YPD medium + 0,4M KCl (salt stress). Genes positively regulated (3):
RTS3, YLR111W, CRZ1

Enzyme activity - wt vs TF mutant (indirect evidence; Takatsume 2010, PMID 20121702). Strain S288c. Condition: YPD + CaCl2. Genes positively regulated (1):
GLO1

Microarray analysis - WT vs TF Deletion (indirect evidence; Reimand 2010, PMID 20385592). Strain BY4741; S288C; R1158. Condition: Standard YPD conditions Dataset ewxtracted from The Longhorn Array Database (LAD). Transcription factor gene deletion. Genes negatively regulated (21):
PHO5, AGP1, PHO8, AIP5, XRN1, YHL012W, YKL070W, OAR1, YEH1, BNA5, YLR232W, EXG1, ANY1, SPO20, GCV2, AQR1, KTR5, TCB1, COX10, FUI1, NET1

lacZ - wt vs TF mutant (indirect evidence; Casado 2010, PMID 20412803). Strain S288c. Condition: growth in alkaline pH. Genes positively regulated (1):
HAL5

RT-PCR - wt vs TF mutant (indirect evidence; Ferreira 2012, PMID 22745270). Strain S288c. Condition: SM medium + As (III). Genes positively regulated (2):
PMR1, GSC2

GFP - wt vs TF mutant (indirect evidence; Bodvard 2013, PMID 23335962). Strain S288c. Condition: YNB medium + exposure to blue light. Genes positively regulated (1):
CMK2

Western blot - wt vs TF mutant (indirect evidence; Gururaj 2013, PMID 23737533). Strain S288c. Condition: exponential phase. Genes positively regulated (1):
ORM2

GFP - wt vs TF mutant (indirect evidence; Low 2014, PMID 24722431). Strain S288c. Condition: ER stress. Genes positively regulated (1):
YIP3

RT-PCR - wt vs TF mutant (indirect evidence; Surlow 2014, PMID 25258318). Strain S288c. Condition: YNB medium + myriocin. Genes positively regulated (1):
PLB1

lacZ - wt vs TF mutant (indirect evidence; Serra-Cardona 2014, PMID 25266663). Strain S288c. Condition: Strains were transformed with the pPHO89-LacZ reporter, and exponentially growing cultures were exposed to pH 8.0. Genes positively regulated (1):
PHO89

Northern blot - wt vs TF mutant (indirect evidence; Nishizawa 2015, PMID 25582350). Strain S288c. Condition: Yeast cells grown at log phase were collected and then suspended in SD medium at pH 5 or 8, supplemented with appropriate nutrients, and incubated at 30.C for 3 h before their RNA was isolated. Genes negatively regulated (1):
CLN2

Western blot - wt vs TF mutant (indirect evidence; Marqués 2015, PMID 25934176). Strain S288c. Condition: Strains treated with 0.5 M NaCl for 3 min harbouring a genomic integration of the GFP coding sequence at the ENA1 C-terminus. Genes positively regulated (1):
ENA1

lacZ - wt vs TF mutant (indirect evidence; Zhao 2016, PMID 26832117). Strain S288c. Condition: YPD medium + 0.2M CaCl2. Genes positively regulated (1):
RCH1

lacZ - wt vs TF mutant (indirect evidence; Xu 2019, PMID 30665402). Strain BY4741. Condition: YPD medium + 0.2M CaCl2. Genes positively regulated (2):
PMR1, PMC1

lacZ - wt vs TF overexpression (indirect evidence; Matheos 1997, PMID 9407036). Strain S288c. Condition: SC medium 50mM Ca2+. Genes positively regulated (3):
ENA1, PMC1, CRZ1

lacZ - wt vs TF mutant (indirect evidence; Matheos 1997, PMID 9407036). Strain S288c. Condition: SC medium 200mM Ca2+ 0,2mg/mL FK506. Genes positively regulated (1):
PMR1

lacZ - wt vs TF overexpression (indirect evidence; Matheos 1997, PMID 9407036). Strain S288c. Condition: SC medium 25mM Ca2+. Genes positively regulated (1):
GSC2

lacZ - wt vs TF mutant (indirect evidence; Matheos 1997, PMID 9407036). Strain S288c. Condition: SC medium 200mM Ca2+. Genes positively regulated (1):
GAL1

lacZ - wt vs TF mutant (indirect evidence; Mendizabal 1998, PMID 9559673). Strain S288c. Condition: Osmotic stress. Genes positively regulated (1):
ENA1

Microarray analysis - wt vs TF mutant (indirect evidence; Yoshimoto 2002, PMID 12058033). Strain DBY7286. Condition: Cells grown to log phase in YPD medium before being exposed to 0.2 M CaCl2 for 15 min. Genes negatively regulated (52):
YPC1, AGP1, MCD1, FMP16, CCW22, GIC2, YHP1, STL1, SIT1, CYC7, RGI1, RAD51, MPO1, SCM4, FMP48, MPC3, YHR033W, FSH1, POT1, QDR2, DAL3, ELO1, ASG7, BAT2, CWP2,
CWP1, GAP1, YLR012C, NFG1, ERG3, TOS4, SYM1, ACO1, SIP18, ICY1, ADH2, TOS6, PDR16, MEP2, RIB4, CSI2, PNS1, ISU2, SRL1, YOR248W, PUT4, FIT2, DIP5, CAR1, HHF1,
FMP23, TIP1

Microarray analysis - wt vs TF mutant (indirect evidence; Yoshimoto 2002, PMID 12058033). Strain DBY7286. Condition: Cells grown to log phase in YPD medium before being exposed to 0.2 M CaCl2 for 30 min. Genes negatively regulated (59):
YPC1, CHA1, AGP1, YDL023C, GPD1, FMP16, GIC2, GNP1, STL1, CYC7, PIC2, CEM1, GPP2, RGI1, ERG4, SCM4, FMP48, CTT1, QCR9, YHB1, MPC3, RTC3, ARO9, GPP1, DAL3,
ELO1, ASG7, CYC1, SOD1, BAT2, PMU1, CWP1, GAP1, YLR012C, NFG1, ERG3, YLR108C, AHP1, CCW12, TOS4, SYM1, EXG1, ACO1, SIP18, ICY1, ADH2, TOS6, PDR16, MEP2, DDR2,
CSI2, IDH2, SRL1, FIT2, CLN2, EEB1, HHF1, YBR012C, FMP23

Microarray analysis - wt vs TF mutant (indirect evidence; Yoshimoto 2002, PMID 12058033). Strain DBY7286. Condition: Cells grown to log phase in YPD medium before being exposed to 0.2 M CaCl2 for 15 min. Genes positively regulated (170):
COS111, GPX2, ENP1, HAB1, YBR287W, DFP3, GYP7, PAR32, YDL172C, SAS10, TSR1, YDL038C, YDL011C, GRX6, YDL009C, ENA5, ENA2, ENA1, SAC6, BFR2, CWC21, PUF6, PRB1, SPO73, VHR2,
NSA2, UBP5, TOG1, OSW7, ROK1, YGL165C, AMS1, DBP3, PRM8, YGL052W, CGR1, PMC1, CLD1, MEP1, UTP8, TPO2, THI4, CRH1, YGR201C, HUA1, UPA1, SSF1, PAL2, YHR138C, SPS100,
CRP1, DBP8, CPS1, TOH1, HAL5, RPA34, YJL017W, TPH3, YJL015C, BNA2, SRY1, URA1, DOA1, SAC1, SNU114, EBP2, RCN1, YPK1, MET14, KTR2, RPF2, JLP1, RIX7, HSP104, RLP24,
YPS1, NCW2, PWP1, DBP9, CTS1, TMA10, PUN1, PGA3, NGL3, YMR007W, SOK2, PEX9, IMP2, YET2, MCM1, YMR085W, UTP15, SNZ1, SPG4, GAT2, DFG5, GFD1, SCW10, DIA1, YMR316C-A,
PPN2, YNL208W, SLZ1, CHS1, YNL174W, YPT53, YIP3, YNL043C, CRZ1, ARK1, CSE2, ARE2, NOG2, MNT4, PUL4, YNR064C, COS10, YOL163W, YOL162W, ENB1, ALR1, TRM11, ZEO1, CMK2, YOL014W,
PLB3, RCL1, YOR019W, PEP12, RGS2, BAG7, PTP2, NPT1, STE13, RCN2, RRS1, YOR309C, NOP58, YOR338W, YOR385W, YPL245W, NSL1, SSO1, PRM4, ATG5, FRK1, NAN1, SUR1, LCL1, NOP4,
ICL2, MRD1, TPO3, YPR170C, YPR197C, SGE1, BDH2, FLC2, MAK16, UIP3, KTD1, PRM9, YBL055C, FUI1, GPI18, RCR1, CPP1, YBR071W, HSP26, KHA1

Microarray analysis - wt vs TF mutant (indirect evidence; Yoshimoto 2002, PMID 12058033). Strain DBY7286. Condition: Cells grown to log phase in YPD medium before being exposed to 0.2 M CaCl2 for 30 min. Genes positively regulated (131):
COS111, GPX2, ENP1, YBR284W, DFP3, COS7, YDL241W, GYP7, PAR32, YDL172C, TSR1, YDL012C, YDL011C, GRX6, YDL009C, ENA5, ENA2, SAC6, CPP2, BFR2, CWC21, PUF6, YDR535C, PRB1, ALD5,
TOG1, PUG1, YFL032W, HAC1, OSW7, ROK1, DBP3, PRM8, YGL052W, CGR1, MEP1, YGR139W, YGR201C, SLI1, RTA1, COS6, COS8, PAL2, SPS100, DBP8, PRM5, BAR1, CPS1, TOH1, RPA34,
YJL027C, RNR2, YJL017W, TPH3, SRY1, DOA1, STE6, SNU114, LTV1, YPK1, LHS1, MET14, YSR3, KTR2, RPF2, JLP1, NCW2, PWP1, DBP9, PUN1, PLB2, YMR007W, PEX9, FMS1, PEX12,
IMP2, YET2, MCM1, YMR085W, UTP15, CTF13, SNO1, SPG4, GAT2, GTO3, HOR7, GFD1, YMR294W-A, SCW10, DIA1, YMR316C-A, COS1, YNL208W, CHS1, YNL174W, YNL171C, SKO1, YPT53, YIP3, YNL043C,
CRZ1, PBI2, NOG2, COS10, YOL163W, YOL162W, ENB1, CMK2, YOL014W, PLB3, YOR019W, PEP12, ASE1, RGS2, YPL245W, NSL1, SSO1, PRM4, ATG5, FRK1, MRD1, TPO3, SGE1, BDH2, FLC2,
YBL055C, TOD6, FUI1, GPI18, CPP1, FUR4

Microarray analysis - wt vs TF mutant (indirect evidence; Yoshimoto 2002, PMID 12058033). Strain DBY7286. Condition: Cells grown to log phase in YPD medium before being exposed to 0.8 M NaCl for 30 min. Genes positively regulated (100):
YBR287W, PHO89, GYP7, HBT1, FMP45, ENA5, ENA2, ENA1, GIS1, PAM1, ARO10, STL1, COM2, UBP5, XRN1, CUP2, YGL165C, PRM8, PMC1, NQM1, CRH1, SLT2, PAL2, SPS100, YIL108W,
TOH1, HAL5, HSP150, SAC1, UBA1, YPK1, PSG1, LHS1, UGP1, KNS1, ALT1, ICT1, YPS1, GID11, NCW2, CSC1, YLR257W, CTS1, TMA10, ART10, PUN1, VPS36, PGA3, YML122C, SOK2,
ARA2, MCM1, LAF1, YPK2, PGM2, SPG4, ALD2, GAD1, GTO3, HOR7, DIA1, YMR316C-A, MET2, YNL208W, SLZ1, YNL195C, YNL194C, CHS1, ARK1, MNT4, PHM7, TOS7, CMK2, PLB3, YOR019W,
YVC1, BAG7, SIA1, LCB4, NPT1, STE13, RCN2, YOR385W, FLC1, PRM4, PEP4, ATG5, SUR1, KRE6, SEC23, SGE1, BDH2, FLC2, UIP3, PRM9, PKC1, ECM21, GPI18, RCR1, KHA1

Microarray analysis - wt vs TF mutant (indirect evidence; Yoshimoto 2002, PMID 12058033). Strain DBY7286. Condition: Cells grown to log phase in YPD medium before being exposed to 0.8 M NaCl for 45 min. Genes positively regulated (42):
YDL038C, GIS1, PAM1, ARO10, CUP2, YGL165C, PRM8, TOH1, HSP150, YJL027C, YJL015C, LHS1, KNS1, YPS1, NCW2, CTS1, TMA10, ART10, YML122C, SOK2, IMP2, MCM1, PGM2, GAD1, YMR316C-A,
YNL208W, SLZ1, YPT53, MNT4, CMK2, PLB3, YVC1, LCB4, NPT1, STE13, ATG5, GLN1, PRM9, ECM21, GPI18, HSP26, KHA1

Microarray analysis - wt vs TF overexpression (indirect evidence; Chua 2006, PMID 16880382). Condition: Cells grown in selective medium supplemented with 2% raffinose before induction with 2% galactose for 3 h. Genes negatively regulated (154):
PHO3, AMN1, MIC12, FUS1, SRD1, HO, TIM22, RPS29B, KNH1, MRH1, RUB1, HTB1, YDR239C, HXT7, HXT6, HXT3, YHP1, MFA1, NOP16, RSM18, FCY2, PET117, FCY22, MET6, RPS26B,
RPL22B, STE2, HSP12, LOC1, HXK1, RPS26A, YGL138C, AGA2, PMA1, MSB2, YGR035C, DBF2, TOS2, PXR1, MAL12, WSC4, YHR033W, STE12, HXT4, HXT1, DSE2, SUC2, AIM20, SIM1, RPI1,
FMC1, BAR1, URM1, ELO1, RPL39, PFD1, FAR1, INO1, PET191, CYC1, CPA2, TIM8, BAT2, MRPL31, CMC1, HAP4, UTP11, CWP1, MDH1, RRP14, DHR2, MDM35, PHD1, DAD2, SRP40,
BAS1, SOF1, COX17, IZH3, NFG1, FCF2, RAX2, DIP2, RNH203, RPS30A, INA1, LSM3, SST2, PHO84, PRM6, PRP39, YML018C, PSP2, MRPL39, AIM34, PLB2, MRPS8, MRPS17, GCV2, MRPL24,
ICY1, YMR206W, COX7, TOS6, TRF5, WSC2, MFA2, AAH1, NIS1, SUN4, GCD10, NCE103, NRM1, ACC1, MRPL50, BRE5, HXT11, PFK27, NDJ1, IZH4, ATP19, UTP23, CYT1, BUD21, RKI1,
RAS1, RPS30B, SRL1, TMA16, RPS10A, YOR302W, CPA1, SFG1, SAM3, DIP5, NOG1, PMA2, ECM23, ULP1, MRPS16, RRP12, ATP20, CLB2, TOM5, TOD6, SAS3, ECM13, YBL028C, LSM2, ACH1,
CDS1, TIP1, TEC1, YLR035C-A

Microarray analysis - wt vs TF overexpression (indirect evidence; Chua 2006, PMID 16880382). Condition: Cells grown in selective medium supplemented with 2% raffinose before induction with 2% galactose for 3 h. Genes positively regulated (224):
TPS1, RTC2, ARA1, ERT1, GPX2, SAF1, YBR284W, YBR287W, PHO89, COS2, LEU2, CIT2, DFP3, EMA35, COS7, SOR2, GYP7, YDL124W, SNA4, YDL038C, PST2, CPP3, ENA5, ENA2, ENA1,
NRG1, CPR1, HSP42, YFT2, TRR1, ARO10, IAT4, PPM1, PRB1, URA3, ISC1, GPA2, EDC2, COX15, SPI1, PET122, PDA1, TOG1, PUG1, WWM1, ROG3, OSW7, YGL185C, PMR1, CUP2,
ARI1, NBP35, PRM8, LEU1, PMC1, ERG26, TWF1, CLD1, RTA1, SOL4, COS8, NPR3, AIM17, YHK8, NAM8, RTC3, HXT5, PAL2, GRE3, TRR2, YHR138C, CRP1, ERG9, SSL2, XBP1,
SPO22, RNR3, PIG2, PDR11, DOT5, YIR043C, YIR044C, CPS1, TOH1, HAL5, YJL163C, HSP150, CIS3, ROQ1, GSH1, TPH3, ECM27, LIH1, COS5, COS9, JEN1, DOA1, CBT1, TPO5, PIR1,
PIR3, RCN1, RCI50, MYO3, YPK1, YKL091C, AIM26, LAC1, YSR3, KTR2, PCK1, HSU1, JLP1, GAT3, OSW2, EMP46, ICT1, REX3, YPS1, YPS3, TIS11, GID11, TFS1, NCW2, FRE1,
RCK2, YLR257W, PIG1, ORM2, PUN1, COS3, ERO1, NAB6, TSL1, PLB1, FMS1, IMP2, YET2, STB2, YMR084W, YMR085W, SNO1, SNZ1, SPG4, ALD3, ALD2, DDR48, DFG5, CUS1, GAD1,
HOR7, GFD1, ROY1, DIA1, COS1, MET2, YTP1, YNL208W, CHS1, ASI2, YPT53, YNL092W, YIP3, SIW14, ARK1, ARE2, MNT4, ENB1, ZPS1, YOL153C, PHM7, ATG19, GSH2, OPI10, CMK2,
TIR2, ROD1, YOR019W, SHE4, PEP12, TMC1, ALG8, BAG7, DCS2, PTP2, NPT1, SAS5, STE13, WTM1, TRE2, MPD1, YOR289W, BUD7, PDR10, GDH1, FRE3, YOR385W, YPL245W, SRP68, FMP40,
ATG29, PEP4, ATG5, REC8, CSR2, RRG8, YAL037W, FRT2, UIP3, KTD1, ATG8, GPI18, RCR1, CPP1, GAL7, GAL10, ZTA1, MRX18, HSP26, KHA1, IKS1, KAR2, SDC25, YPL276W

Microarray analysis - wt vs TF mutant (indirect evidence; Fardeau 2007, PMID 17158869). Strain BY4742. Condition: Cells were cultured in YPD up to an A600 of 0.5, supplemented with 40 microg/mL fluphenazine and incubated for various periods of time (2, 5, 10, 20, 40, 40, 80 min). Genes positively regulated (42):
SLM6, YCR023C, BDF2, TPS2, ARO10, YGL217C, SCS3, RTS3, CRH1, HUA1, PAL2, CPS1, OPI3, MRP8, YLR046C, YPS1, NCW2, ATG38, YLR257W, GSY2, ERO1, PLB1, AVO2, LAF1, TPS3,
DIA1, YNL208W, MNT4, ENB1, CMK2, DNL4, PEP12, IRC13, PNT1, PYK2, ATG5, YDC1, AVT5, FUI1, MRX18, KHA1, YJL068C

GFP - wt vs TF overexpression (indirect evidence; Cai 2008, PMID 18818649). Strain S288c. Condition: SC medium + increasing Calcium concentrations. Genes positively regulated (55):
YBR287W, RVS161, GYP7, PAR32, GRX6, ENA5, ENA2, ENA1, SAC6, PRB1, PRM8, PMC1, ERG26, MEP1, HUA1, COS6, PAL2, YHR138C, TOH1, TPH3, DOA1, YPK1, YPS1, TIS11, PUT1,
NCW2, YLR257W, TMA10, ORM2, PUN1, PGA3, SOK2, DFG5, SCW10, COS1, YIP3, ARK1, PHM7, CMK2, PLB3, NPT1, RCN2, MPD1, YOR385W, NSL1, FLC1, SUR1, ICL2, KRE6, FLC2,
UIP3, KTD1, RCR1, CSG2, YBR071W

Microarray analysis - WT vs TF Deletion (indirect evidence; Reimand 2010, PMID 20385592). Strain BY4741; S288C; R1158. Condition: Standard YPD conditions Dataset ewxtracted from The Longhorn Array Database (LAD). Transcription factor gene deletion. Genes positively regulated (162):
FES1, OPY1, CKS1, CDC28, TYR1, GPX2, YBR287W, APM3, BSD2, PHO89, CIT2, RVS161, KIN82, YCR101C, YDL241W, SHR3, RDI1, BDF2, YDL012C, NHP10, PAA1, GRX3, CTH1, YDR209C, CPP2,
UPC2, FCF1, VPS60, EUG1, PRB1, SMB1, EDC2, ALD5, YFR006W, EMC4, BUD13, CUP2, ARC1, YGK1, USE1, PRM8, RPL24A, EFM5, RRP46, COG2, LSB1, YGR137W, BTN2, RPL24B, RTS3,
SKI6, HUA1, AIM17, ARD1, SLT2, FSH1, CUP1-1, CUP1-2, CRP1, PRM5, ARC15, RPL34B, YIR016W, SFH5, LSM1, BAT2, MRP8, VPH2, ATP7, MET14, YLL020C, RPL15A, IES3, ICT1, SRN2,
YPS1, YPS3, DPH5, NCW2, CPR6, YLR225C, YLR257W, SEC72, YLR294C, ATP14, RPL38, ORM2, PUN1, GIM5, RPS1B, ADI1, SOK2, ABF2, LAF1, MED11, ADD37, GYL1, RPL36A, MRPL44, MRPL33,
YMR294W-A, GSR1, PRE5, DIA1, YMR316C-A, YMR321C, RFC3, GIS2, IGO1, RPS7B, HHT2, HHF2, CRZ1, CSE2, CDC33, MDY2, ZEO1, OPI10, CMK2, YOL014W, PEP12, CKB2, IRC23, TMC1, HIS3,
NPT1, RPB10, RCN2, YOR225W, MBF1, RRG7, SNC2, TYE7, SCP1, ATF1, YOR385W, RPL36B, OXR1, CUP9, PRM4, ATG5, RLM1, GCR1, YPL071C, RGL1, SUR1, SWI1, POP5, UIP3, MST28,
YBL028C, LSM2, HTA2, RCR1, HHF1, HHT1, NRG2, YBR071W, UBC4, KHA1, PEP8, LYS20
